Relations of Homo sapiens CLUL1 in Comparative Toxicogenomics Database, through Pathway Commons
Gene-to-gene relations here were derived automatically, often by joining two papers through a shared chemical. They need not mean that one gene acts on the other.

CLUL1 is affected by Aflatoxin B2 alpha [PMID 30157460]; CGP 52608 [PMID 28238834]; Resveratrol [PMID 23557933]; aflatoxin B1 [PMID 27153756]; benzo[a]pyrene [PMID 27901495]; cadmium atom [PMID 35301059]; cyclosporin A [PMID 27989131]; entinostat [PMID 27188386]; lead(0) [PMID 28903495]; mono(2-ethylhexyl) phthalate [PMID 36695872]; valproic acid [PMID 23179753, 25064622, 25979313, 27188386, 28001369].
CLUL1 is in a complex with RORA.